Organism: Homo sapiens
Source: CollecTRI
Content: signed transcription factor to target gene interactions collected from curated and text-mined resources

Activated targets (27):
- AKT1 (AKT serine/threonine kinase 1): ExTRI (sign from the factor's usual mode); PMID 11313479, 11689711, 11896584
- ANXA8 (annexin A8): TFactS; PMID 19376120
- ATXN3 (ataxin 3): ExTRI (sign from the factor's usual mode); PMID 21536589
- BCL2L11 (BCL2 like 11): DoRothEA-A, ExTRI, GEREDB, NTNU curated; PMID 15824087, 21858169
- BCL6 (BCL6 transcription repressor): DoRothEA-A, ExTRI, TFactS, TRRUST; PMID 11777915, 18648506
- CCNG2 (cyclin G2): TFactS; PMID 14966295
- CDKN1B (cyclin dependent kinase inhibitor 1B): ExTRI, GEREDB, GOA; PMID 10783894, 11689711, 12964026, 15688030, 15905404, 20570964
- CREB1 (cAMP responsive element binding protein 1): ExTRI, TRRUST; PMID 20136501
- CYP51A1 (cytochrome P450 family 51 subfamily A member 1): ExTRI, NTNU curated (sign from the factor's usual mode); PMID 24353279
- FBXO32 (F-box protein 32): SIGNOR, TFactS; PMID 18701653, 21798082
- GADD45A (growth arrest and DNA damage inducible alpha): ExTRI, TFactS; PMID 12048180
- IDH1 (isocitrate dehydrogenase (NADP(+)) 1): SIGNOR; PMID 25648147
- IGFBP1 (insulin like growth factor binding protein 1): DoRothEA-A, GOA; PMID 10217147, 11689711
- IL10 (interleukin 10): CytReg; PMID 28011648
- INS (insulin): ExTRI (sign from the factor's usual mode); PMID 16154098
- MMP9 (matrix metallopeptidase 9): ExTRI, GEREDB; PMID 17242183
- MYLK (myosin light chain kinase): ExTRI, NTNU curated (sign from the factor's usual mode); PMID 23946491
- PPARGC1A (PPARG coactivator 1 alpha): TFactS; PMID 17390079
- PSMD11 (proteasome 26S subunit, non-ATPase 11): TRRUST (sign from the factor's usual mode); PMID 22972301
- RBL2 (RB transcriptional corepressor like 2): DoRothEA-A, TFactS; PMID 11884591
- SERPINE1 (serpin family E member 1): ExTRI, GEREDB, NTNU curated; PMID 20136501
- SIRT1 (sirtuin 1): ExTRI (sign from the factor's usual mode); PMID 21858169
- SOD2 (superoxide dismutase 2): ExTRI, TRRUST; PMID 21536589
- SOX14 (SRY-box transcription factor 14): ExTRI (sign from the factor's usual mode); PMID 20074681
- TNF (tumor necrosis factor): ExTRI (sign from the factor's usual mode); PMID 17242183, 19560465
- TNFSF10 (TNF superfamily member 10): TRRUST; PMID 23630076
- TRIM63 (tripartite motif containing 63): SIGNOR; PMID 21798082

Repressed targets (4):
- VEGFA (vascular endothelial growth factor A): ExTRI, GEREDB; PMID 12761217
- ANXA8L1 (annexin A8 like 1): GEREDB; PMID 19376120
- EPO (erythropoietin): ExTRI, GEREDB; PMID 12761217
- HIF1A (hypoxia inducible factor 1 subunit alpha): ExTRI, GEREDB, TRRUST; PMID 12761217, 20136501

Transcription factor: FOXO4 (forkhead box O4)
